Curated chemical-gene interactions, Comparative Toxicogenomics Database (part 2 of 3)
Organism: Rattus norvegicus

- [Cyclosporine co-treated with the compound] results in increased expression of HIF1A protein (PMID 22343435)
- fisetin promotes the reaction [the compound results in increased activity of HIF1A protein] (PMID 25428606)
- [Gentamicins co-treated with the compound] results in increased expression of HIF1A protein (PMID 23145036)
- HIF1A mutant form inhibits the reaction [the compound results in increased expression of LOX mRNA] (PMID 23161664)
- [monorden co-treated with the compound] results in increased expression of HIF1A protein (PMID 29155206)
- Plant Extracts inhibits the reaction [the compound results in increased expression of HIF1A mRNA] (PMID 30551423)
- R 59949 inhibits the reaction [rhodioloside promotes the reaction [the compound results in increased expression of and affects the localization of HIF1A protein]] (PMID 21499890)
- [rhodioloside co-treated with the compound co-treated with NGF protein] results in decreased expression of HIF1A mRNA (PMID 24989011)
- rhodioloside inhibits the reaction [[the compound co-treated with NGF protein] results in increased expression of HIF1A protein] (PMID 24989011)
- rhodioloside promotes the reaction [the compound results in increased expression of and affects the localization of HIF1A protein] (PMID 21499890)
- Vitamin K 3 inhibits the reaction [the compound results in increased expression of HIF1A protein] (PMID 12595275)
- [Xanthine co-treated with XDH protein] inhibits the reaction [the compound results in increased expression of HIF1A protein] (PMID 12595275)
- Amitrole inhibits the reaction [the compound results in increased expression of HMOX1 mRNA] (PMID 25820916)
- Amitrole inhibits the reaction [the compound results in increased expression of HMOX1 protein] (PMID 25820916)
- the compound inhibits the reaction [Oxygen deficiency results in increased expression of HMOX1 mRNA] (PMID 19278353)
- the compound promotes the reaction [Oxygen deficiency results in increased expression of HMOX1 protein] (PMID 18635243, 19278353)
- [the compound results in increased expression of HMOX1 protein] which results in decreased abundance of Superoxides (PMID 15821039)
- Cycloheximide inhibits the reaction [the compound results in increased expression of HMOX1 mRNA] (PMID 17002867)
- Dactinomycin inhibits the reaction [the compound results in increased expression of HMOX1 mRNA] (PMID 17002867)
- the compound inhibits the reaction [Oxygen deficiency results in increased expression of HSPA1A protein] (PMID 19278353)
- the compound inhibits the reaction [Oxygen deficiency results in increased expression of ICAM1 protein] (PMID 21296072)
- the compound inhibits the reaction [Oxygen deficiency results in increased expression of IFNA protein] (PMID 19278353)
- the compound inhibits the reaction [Oxygen deficiency results in increased expression of IFNG protein] (PMID 18635243, 19278353)
- the compound inhibits the reaction [Oxygen deficiency results in increased expression of IL1B protein] (PMID 18635243, 21296072)
- Gallic Acid inhibits the reaction [the compound results in increased expression of IL1B protein] (PMID 31362009)
- Luteolin inhibits the reaction [the compound results in increased expression of IL1B protein] (PMID 31362009)
- Acetylcysteine inhibits the reaction [the compound results in increased secretion of IL6 protein] (PMID 23624824)
- the compound affects the reaction [Oxygen deficiency results in increased expression of IL6 protein] (PMID 18635243)
- MAPK14 mutant form inhibits the reaction [the compound results in increased secretion of IL6 protein] (PMID 23624824)
- Protein Kinase Inhibitors inhibits the reaction [the compound results in increased secretion of IL6 protein] (PMID 21925238)
- SB 203580 inhibits the reaction [the compound results in increased secretion of IL6 protein] (PMID 23624824)
- sodium sulfide inhibits the reaction [the compound results in increased secretion of IL6 protein] (PMID 23624824)
- capsazepine inhibits the reaction [INS protein results in increased uptake of the compound] (PMID 14622148)
- [INS protein co-treated with Capsaicin] promotes the reaction [Capsaicin results in increased uptake of the compound] (PMID 14622148)
- INS protein results in increased uptake of the compound (PMID 14622148)
- Neomycin inhibits the reaction [INS protein results in increased uptake of the compound] (PMID 14622148)
- Ruthenium Red inhibits the reaction [INS protein results in increased uptake of the compound] (PMID 14622148)
- Staurosporine inhibits the reaction [INS protein results in increased uptake of the compound] (PMID 14622148)
- tyrphostin AG 1024 inhibits the reaction [INS protein results in increased uptake of the compound] (PMID 14622148)
- Plant Extracts inhibits the reaction [the compound results in increased expression of MAOA mRNA] (PMID 30551423)
- Acetylcysteine inhibits the reaction [[the compound results in increased abundance of Reactive Oxygen Species] which results in increased phosphorylation of and results in increased activity of MAPK1 protein] (PMID 21998720)
- Acetylcysteine inhibits the reaction [the compound results in increased phosphorylation of and results in increased activity of MAPK1 protein] (PMID 18375950)
- Acetylcysteine inhibits the reaction [the compound results in increased phosphorylation of MAPK1 protein] (PMID 22134701)
- bisindolylmaleimide inhibits the reaction [the compound results in increased phosphorylation of and results in increased activity of MAPK1 protein] (PMID 18375950)
- the compound inhibits the reaction [Methylprednisolone results in decreased expression of MAPK1 protein modified form] (PMID 12904460)
- the compound inhibits the reaction [Methylprednisolone results in decreased phosphorylation of MAPK1 protein] (PMID 12904460)
- [the compound results in increased abundance of Reactive Oxygen Species] which results in increased phosphorylation of and results in increased activity of MAPK1 protein (PMID 21998720)
- the compound results in increased phosphorylation of and results in increased activity of MAPK1 protein (PMID 18375950)
- iodopravadoline inhibits the reaction [the compound results in increased phosphorylation of MAPK1 protein] (PMID 31472278)
- MAPK1 protein results in increased susceptibility to the compound (PMID 21998720)
- PRKCE protein promotes the reaction [the compound results in increased phosphorylation of and results in increased activity of MAPK1 protein] (PMID 18375950)
- sodium bisulfide inhibits the reaction [[the compound results in increased abundance of Reactive Oxygen Species] which results in increased phosphorylation of and results in increased activity of MAPK1 protein] (PMID 21998720)
- sodium bisulfide inhibits the reaction [the compound results in increased phosphorylation of MAPK1 protein] (PMID 22134701)
- U 0126 inhibits the reaction [the compound results in increased phosphorylation of MAPK1 protein] (PMID 22134701)
- Zinc inhibits the reaction [the compound results in increased phosphorylation of and results in increased activity of MAPK1 protein] (PMID 18375950)
- MAPK14 mutant form inhibits the reaction [the compound results in increased expression of NOS2 protein] (PMID 23624824)
- Acetylcysteine inhibits the reaction [[the compound results in increased abundance of Reactive Oxygen Species] which results in increased phosphorylation of and results in increased activity of MAPK3 protein] (PMID 21998720)
- Acetylcysteine inhibits the reaction [the compound results in increased phosphorylation of and results in increased activity of MAPK3 protein] (PMID 18375950)
- Acetylcysteine inhibits the reaction [the compound results in increased phosphorylation of MAPK3 protein] (PMID 22134701)
- bisindolylmaleimide inhibits the reaction [the compound results in increased phosphorylation of and results in increased activity of MAPK3 protein] (PMID 18375950)
- [the compound results in increased abundance of Reactive Oxygen Species] which results in increased phosphorylation of and results in increased activity of MAPK3 protein (PMID 21998720)
- the compound results in increased phosphorylation of and results in increased activity of MAPK3 protein (PMID 18375950)
- iodopravadoline inhibits the reaction [the compound results in increased phosphorylation of MAPK3 protein] (PMID 31472278)
- MAPK3 protein results in increased susceptibility to the compound (PMID 21998720)
- PRKCE protein promotes the reaction [the compound results in increased phosphorylation of and results in increased activity of MAPK3 protein] (PMID 18375950)
- sodium bisulfide inhibits the reaction [[the compound results in increased abundance of Reactive Oxygen Species] which results in increased phosphorylation of and results in increased activity of MAPK3 protein] (PMID 21998720)
- sodium bisulfide inhibits the reaction [the compound results in increased phosphorylation of MAPK3 protein] (PMID 22134701)
- U 0126 inhibits the reaction [the compound results in increased phosphorylation of MAPK3 protein] (PMID 22134701)
- Zinc inhibits the reaction [the compound results in increased phosphorylation of and results in increased activity of MAPK3 protein] (PMID 18375950)
- iodopravadoline inhibits the reaction [the compound results in increased phosphorylation of MAPK8 protein] (PMID 31472278)
- Protein Kinase Inhibitors inhibits the reaction [the compound results in increased phosphorylation of MAPK8 protein] (PMID 21925238)
- Protein Kinase Inhibitors inhibits the reaction [the compound results in increased phosphorylation of MAPK9 protein] (PMID 21925238)
- [Oxygen deficiency co-treated with the compound] results in increased expression of MT1A mRNA (PMID 19278353)
- [Oxygen deficiency co-treated with the compound] results in increased expression of MT2A mRNA (PMID 19278353)
- the compound promotes the reaction [Oxygen deficiency results in increased expression of MT3 mRNA] (PMID 17706837)
- [Oxygen deficiency co-treated with the compound] results in increased expression of MT3 mRNA (PMID 19278353)
- [the compound co-treated with NGF protein] results in decreased phosphorylation of MTOR protein (PMID 24989011)
- Everolimus inhibits the reaction [rhodioloside inhibits the reaction [[the compound co-treated with NGF protein] results in decreased phosphorylation of MTOR protein]] (PMID 24989011)
- rhodioloside inhibits the reaction [[the compound co-treated with NGF protein] results in decreased phosphorylation of MTOR protein] (PMID 24989011)
- [the compound co-treated with Oxygen deficiency] results in increased expression of NFE2L1 protein (PMID 19278353)
- Plant Extracts inhibits the reaction [the compound results in increased expression of NFKB1 mRNA] (PMID 30551423)
- [the compound co-treated with NGF protein] results in decreased phosphorylation of RPS6KB1 protein (PMID 24989011)
- Everolimus inhibits the reaction [rhodioloside inhibits the reaction [[the compound co-treated with NGF protein] results in decreased phosphorylation of RPS6KB1 protein]] (PMID 24989011)
- rhodioloside inhibits the reaction [[the compound co-treated with NGF protein] results in decreased phosphorylation of RPS6KB1 protein] (PMID 24989011)
- sodium bisulfide inhibits the reaction [the compound results in increased expression of NOS1 protein] (PMID 23624824)
- Acetylcysteine inhibits the reaction [the compound results in increased expression of NOS2 protein] (PMID 23624824)
- SB 203580 inhibits the reaction [the compound results in increased expression of NOS2 protein] (PMID 23624824)
- sodium bisulfide inhibits the reaction [the compound results in increased expression of NOS2 protein] (PMID 23624824)
- the compound affects the reaction [Adenosine Triphosphate results in increased activity of P2RX2 protein] (PMID 16190872)
- Berberine inhibits the reaction [the compound results in decreased phosphorylation of PRKAA1 protein] (PMID 38981847)
- Berberine inhibits the reaction [the compound results in decreased phosphorylation of PRKAA2 protein] (PMID 38981847)
- the compound results in increased oxidation of and results in increased activity of PRKCA protein (PMID 18375950)
- the compound results in increased oxidation of and results in increased activity of PRKCB protein (PMID 18375950)
- the compound results in increased oxidation of and results in increased activity of PRKCD protein (PMID 18375950)
- the compound results in increased oxidation of and results in increased activity of PRKCE protein (PMID 18375950)
- the compound results in increased oxidation of and results in increased activity of PRKCG protein (PMID 18375950)
- the compound inhibits the reaction [Oxygen deficiency results in increased expression of RELA protein] (PMID 21296072)
- the compound inhibits the reaction [Oxygen deficiency results in increased localization of and results in increased activity of RELA protein] (PMID 18635243)
- Protein Kinase Inhibitors inhibits the reaction [the compound affects the localization of RELA protein] (PMID 21925238)
- rhodioloside inhibits the reaction [the compound results in increased expression of RELA protein] (PMID 21499890)
- 2-(2-amino-3-methoxyphenyl)-4H-1-benzopyran-4-one inhibits the reaction [the compound results in increased expression of RUNX2 mRNA] (PMID 31472278)
- iodopravadoline inhibits the reaction [the compound results in increased expression of RUNX2 mRNA] (PMID 31472278)
- SB 203580 inhibits the reaction [the compound results in increased expression of RUNX2 mRNA] (PMID 31472278)
- the compound inhibits the reaction [Oxygen deficiency results in increased expression of SELP protein] (PMID 18635243, 21296072)
- pyrazolanthrone inhibits the reaction [the compound results in increased expression of SIRT1 protein] (PMID 22669716)
- sirtinol inhibits the reaction [the compound results in increased expression of SIRT1 protein] (PMID 22669716)
- Plicamycin inhibits the reaction [the compound results in increased expression of SLC11A2 mRNA] (PMID 23814049)
- Acetylcysteine inhibits the reaction [the compound results in decreased expression of SLC1A2 protein] (PMID 22895544)
- sodium bisulfide inhibits the reaction [the compound results in decreased expression of SLC1A2 protein] (PMID 22895544)
- U 0126 inhibits the reaction [the compound results in decreased expression of SLC1A2 protein] (PMID 22895544)
- the compound inhibits the reaction [methylmercuric chloride results in decreased expression of SLC2A1 protein] (PMID 31850806)
- the compound inhibits the reaction [Methylmercury Compounds results in decreased expression of SLC2A1 protein] (PMID 32461003)
- [Oxygen deficiency co-treated with the compound] results in increased expression of SLC2A1 mRNA (PMID 18331222, 19278353)
- [Oxygen deficiency co-treated with the compound] results in increased expression of SLC2A1 protein (PMID 18331222, 19278353)
- Plicamycin inhibits the reaction [the compound results in increased expression of SLC40A1 mRNA] (PMID 23814049)
- 4-phenylbutyric acid inhibits the reaction [the compound results in decreased expression of SOD3 mRNA] (PMID 21804221)
- Acetylcysteine inhibits the reaction [the compound results in decreased expression of SOD3 mRNA] (PMID 21804221)
- 2-(2-amino-3-methoxyphenyl)-4H-1-benzopyran-4-one inhibits the reaction [the compound results in increased expression of SP7 mRNA] (PMID 31472278)
- 2-(2-amino-3-methoxyphenyl)-4H-1-benzopyran-4-one inhibits the reaction [the compound results in increased expression of SP7 protein] (PMID 31472278)
- iodopravadoline inhibits the reaction [the compound results in increased expression of SP7 mRNA] (PMID 31472278)
- SB 203580 inhibits the reaction [the compound results in increased expression of SP7 mRNA] (PMID 31472278)
- SB 203580 inhibits the reaction [the compound results in increased expression of SP7 protein] (PMID 31472278)
- 2-(4-morpholinyl)-8-phenyl-4H-1-benzopyran-4-one inhibits the reaction [the compound results in increased expression of SPP1 protein] (PMID 19356721)
- Acetylcysteine inhibits the reaction [the compound results in increased expression of SPP1 protein] (PMID 19356721)
- Celecoxib inhibits the reaction [the compound results in increased expression of SPP1 protein] (PMID 19356721)
- Dipyridamole inhibits the reaction [the compound results in increased expression of SPP1 protein] (PMID 19356721)
- SB 203580 inhibits the reaction [the compound results in increased expression of SPP1 protein] (PMID 19356721)
- tanshinone inhibits the reaction [the compound results in increased expression of SPP1 protein] (PMID 19356721)
- tin protoporphyrin IX inhibits the reaction [Dipyridamole inhibits the reaction [the compound results in increased expression of SPP1 protein]] (PMID 19356721)
- [Berberine co-treated with the compound] results in increased expression of SQSTM1 protein (PMID 38981847)
- Berberine inhibits the reaction [the compound results in decreased expression of STK11 protein] (PMID 38981847)
- the compound affects the reaction [Oxygen deficiency results in increased expression of TGFB1 protein] (PMID 18635243)
- the compound inhibits the reaction [Oxygen deficiency results in increased expression of TNF protein] (PMID 18635243, 19278353, 21296072)
- Gallic Acid inhibits the reaction [the compound results in increased expression of TNF protein] (PMID 31362009)
- Luteolin inhibits the reaction [the compound results in increased expression of TNF protein] (PMID 31362009)
- Protein Kinase Inhibitors inhibits the reaction [the compound results in increased secretion of TNF protein] (PMID 21925238)
- the compound promotes the reaction [Diethylnitrosamine results in increased expression of TP53 protein] (PMID 11751435)
- 2-(2-amino-3-methoxyphenyl)-4H-1-benzopyran-4-one inhibits the reaction [the compound results in decreased expression of TSP1 mRNA] (PMID 20524210)
- Acetylcysteine inhibits the reaction [the compound results in decreased expression of TSP1 mRNA] (PMID 20524210)
- U 0126 inhibits the reaction [the compound results in decreased expression of TSP1 mRNA] (PMID 20524210)
- the compound inhibits the reaction [Oxygen deficiency results in increased expression of VCAM1 protein] (PMID 18635243, 21296072)
- 2-(4-(2-carboxyethyl)phenethylamino)-5'-N-ethylcarboxamidoadenosine inhibits the reaction [the compound results in increased expression of VEGFA mRNA] (PMID 12590138)
- Acetylcysteine inhibits the reaction [the compound results in increased expression of VEGFA mRNA] (PMID 21804221)
- the compound inhibits the reaction [methylmercuric chloride results in decreased expression of VEGFA protein] (PMID 31850806)
- the compound inhibits the reaction [Methylmercury Compounds results in decreased expression of VEGFA protein] (PMID 32461003)
- the compound inhibits the reaction [Oxygen deficiency results in increased expression of VEGFA mRNA] (PMID 18331222, 19278353)
- the compound inhibits the reaction [Oxygen deficiency results in increased expression of VEGFA protein] (PMID 18635243, 19278353)
- the compound inhibits the reaction [Oxygen deficiency results in increased secretion of VEGFA protein] (PMID 21296072)
- [Gentamicins co-treated with the compound] results in increased expression of VEGFA mRNA (PMID 23145036)
- [Oxygen deficiency co-treated with the compound] results in increased expression of VEGFA protein (PMID 18331222)
- [sirtinol co-treated with the compound] results in increased cleavage of VEGFA protein (PMID 22669716)
- sirtinol inhibits the reaction [the compound results in increased secretion of VEGFA protein] (PMID 22669716)

Effects on cell and tissue processes:
- acetyl-aspartyl-glutamyl-valyl-aspartal inhibits the reaction [the compound results in increased apoptotic process], in PC12 Cells (PMID 19156866)
- the compound inhibits the reaction [Cyclosporine results in increased apoptotic process], in Kidney (PMID 22343435)
- the compound inhibits the reaction [Gentamicins results in increased apoptotic process], in Kidney (PMID 23145036)
- the compound inhibits the reaction [Glutathione deficiency results in increased apoptotic process], in Embryonic Structures, Cerebral Cortex, Neurons, Cells, Cultured (PMID 10559391)
- the compound results in increased apoptotic process, in PC12 Cells (PMID 19156866, 22895544, 23624824)
- DDAH2 protein inhibits the reaction [the compound results in increased apoptotic process], in PC12 Cells (PMID 19156866)
- DDAH2 protein promotes the reaction [Tretinoin inhibits the reaction [the compound results in increased apoptotic process]], in PC12 Cells (PMID 19156866)
- dihydrokainic acid inhibits the reaction [sodium bisulfide inhibits the reaction [the compound results in increased apoptotic process]], in PC12 Cells (PMID 22895544)
- pyrrolidine dithiocarbamic acid inhibits the reaction [the compound results in increased apoptotic process], in PC12 Cells (PMID 19156866)
- sodium bisulfide inhibits the reaction [the compound results in increased apoptotic process], in PC12 Cells (PMID 22895544, 23624824)
- Tretinoin inhibits the reaction [the compound results in increased apoptotic process], in PC12 Cells (PMID 19156866)
- Acetylcysteine inhibits the reaction [the compound results in increased cell death], in Organ of Corti, Hair Cells, Auditory (PMID 25820916)
- Amitrole inhibits the reaction [the compound results in increased cell death], in Organ of Corti, Hair Cells, Auditory (PMID 25820916)
- the compound results in increased cell death, in Organ of Corti, Hair Cells, Auditory (PMID 25820916)
- Glutathione inhibits the reaction [the compound results in increased cell death], in Organ of Corti, Hair Cells, Auditory (PMID 25820916)
- the compound inhibits the reaction [Gentamicins results in increased cell migration], in Kidney, Macrophages (PMID 23145036)
- 10-(4'-(N-diethylamino)butyl)-2-chlorophenoxazine analog inhibits the reaction [HCRT protein inhibits the reaction [the compound results in decreased cell population proliferation]], in Embryonic Structures, Neurons, Cells, Cultured (PMID 24243084)
- 2-(4-morpholinyl)-8-phenyl-4H-1-benzopyran-4-one inhibits the reaction [fisetin inhibits the reaction [the compound results in decreased cell population proliferation]], in PC12 Cells (PMID 25428606)
- 7-nitroindazole inhibits the reaction [the compound results in decreased cell population proliferation], in PC12 Cells (PMID 23624824)
- the compound results in decreased cell population proliferation, in PC12 Cells (PMID 22895544, 23624824, 25428606)
- the compound results in decreased cell population proliferation, in Embryonic Structures, Neurons, Cells, Cultured (PMID 24243084)
- dihydrokainic acid inhibits the reaction [sodium bisulfide inhibits the reaction [the compound results in decreased cell population proliferation]], in PC12 Cells (PMID 22895544)
- fisetin inhibits the reaction [the compound results in decreased cell population proliferation], in PC12 Cells (PMID 25428606)
- GSK690693 inhibits the reaction [HCRT protein inhibits the reaction [the compound results in decreased cell population proliferation]], in Embryonic Structures, Neurons, Cells, Cultured (PMID 24243084)
- HCRT protein inhibits the reaction [the compound results in decreased cell population proliferation], in Embryonic Structures, Neurons, Cells, Cultured (PMID 24243084)
- HIF1A mutant form inhibits the reaction [fisetin inhibits the reaction [the compound results in decreased cell population proliferation]], in PC12 Cells (PMID 25428606)
- SB 203580 inhibits the reaction [fisetin inhibits the reaction [the compound results in decreased cell population proliferation]], in PC12 Cells (PMID 25428606)
- sodium bisulfide inhibits the reaction [the compound results in decreased cell population proliferation], in PC12 Cells (PMID 22895544, 23624824)
- U 0126 inhibits the reaction [fisetin inhibits the reaction [the compound results in decreased cell population proliferation]], in PC12 Cells (PMID 25428606)
- the compound results in decreased cell redox homeostasis, in Brain (PMID 30551423)
- [the compound results in decreased cell redox homeostasis] which results in decreased abundance of Antioxidants, in Brain (PMID 30551423)
- Plant Extracts inhibits the reaction [the compound results in decreased cell redox homeostasis], in Brain (PMID 30551423)
- Plant Extracts inhibits the reaction [[the compound results in decreased cell redox homeostasis] which results in decreased abundance of Antioxidants], in Brain (PMID 30551423)
- the compound results in increased cellular calcium ion homeostasis, in Myocytes, Cardiac, Cell Line (PMID 29155206)
- monorden promotes the reaction [the compound results in increased cellular calcium ion homeostasis], in Myocytes, Cardiac, Cell Line (PMID 29155206)
- the compound affects cellular metabolic process, in Bone Marrow, Mesenchymal Stem Cells, Cells, Cultured (PMID 31472278)
- the compound inhibits the reaction [methylmercuric chloride results in decreased cellular metabolic process], in Astrocytes, Cells, Cultured (PMID 31850806)
- the compound inhibits the reaction [Methylmercury Compounds results in decreased cellular metabolic process], in Hepatocytes, Cell Line (PMID 32461003)
- the compound results in increased cellular response to DNA damage stimulus, in Erythrocytes (PMID 28303633)
- the compound results in decreased cerebellar cortex structural organization, in Cerebellum (PMID 23857379)
- the compound results in increased dopamine metabolic process, in Brain (PMID 30551423)
- [the compound results in increased dopamine metabolic process] which results in decreased abundance of Dopamine, in Hippocampus (PMID 30551423)
- Plant Extracts inhibits the reaction [the compound results in increased dopamine metabolic process], in Brain (PMID 30551423)
- Plant Extracts inhibits the reaction [[the compound results in increased dopamine metabolic process] which results in decreased abundance of Dopamine], in Hippocampus (PMID 30551423)
- the compound results in decreased exploration behavior (PMID 31362009)
- Gallic Acid inhibits the reaction [the compound results in decreased exploration behavior] (PMID 31362009)
- Luteolin inhibits the reaction [the compound results in decreased exploration behavior] (PMID 31362009)
- the compound results in increased gamma-aminobutyric acid metabolic process, in Brain (PMID 30551423)
- [the compound results in increased gamma-aminobutyric acid metabolic process] which results in decreased abundance of gamma-Aminobutyric Acid, in Hippocampus (PMID 30551423)
- Plant Extracts inhibits the reaction [the compound results in increased gamma-aminobutyric acid metabolic process], in Brain (PMID 30551423)
- Plant Extracts inhibits the reaction [[the compound results in increased gamma-aminobutyric acid metabolic process] which results in decreased abundance of gamma-Aminobutyric Acid], in Hippocampus (PMID 30551423)
- the compound results in decreased glutathione biosynthetic process, in Liver (PMID 28303633)
- the compound results in decreased glutathione biosynthetic process, in Brain (PMID 31362009)
- [the compound results in decreased glutathione biosynthetic process] which results in decreased abundance of Glutathione, in Brain (PMID 31362009)
- the compound affects glutathione metabolic process, in Liver (PMID 19819122)
- the compound affects glutathione metabolic process, in Cerebrum (PMID 23857379)
- the compound affects glutathione metabolic process, in Cerebellum (PMID 23857379)
- the compound affects glutathione metabolic process, in Kidney (PMID 21507616, 30596275)
- the compound affects glutathione metabolic process, in Heart (PMID 30596275)
- [the compound affects glutathione metabolic process] which results in decreased abundance of Glutathione, in Liver (PMID 19819122)
- [the compound affects glutathione metabolic process] which results in decreased abundance of Glutathione, in Cerebrum (PMID 23857379)
- [the compound affects glutathione metabolic process] which results in decreased abundance of Glutathione, in Cerebellum (PMID 23857379)

Compound: cobaltous chloride (MeSH C018021)
